microRNA: hsa-miR-1296-5p
Species: Homo sapiens
Database: miRTarBase
Content: experimentally tested microRNA to target interactions; genes are those of the organism named

Repressed targets with strong evidence (4):
- ERBB2 (erb-b2 receptor tyrosine kinase 2): Luciferase reporter assay, qRT-PCR, Western blot; PMID 28099468
- MCM2 (minichromosome maintenance complex component 2): qRT-PCR, Western blot (site GGCCCUAU); PMID 20332239
- SP1 (Sp1 transcription factor): Flow cytometry, Luciferase reporter assay, qRT-PCR, Western blotting (site GCCCUA); PMID 32922078
- STAT1 (signal transducer and activator of transcription 1): Luciferase reporter assay, Western blotting, qRT-PCR, RNA pull down assay (site CCAAUGGAACUUGAUGGCCCUAA); PMID 37187897

Weak evidence from CLASH, PMID 23622248 (87):
- AAAS (aladin WD repeat nucleoporin)
- ADCY3 (adenylate cyclase 3)
- AGAP4 (ArfGAP with GTPase domain, ankyrin repeat and PH domain 4)
- AKT2 (AKT serine/threonine kinase 2)
- BCL2L2 (BCL2 like 2)
- BMS1 (BMS1 ribosome biogenesis factor)
- BRAP (BRCA1 associated protein)
- BRD7 (bromodomain containing 7)
- C20orf96 (chromosome 20 open reading frame 96)
- C9orf78 (chromosome 9 open reading frame 78)
- CAND1 (cullin associated and neddylation dissociated 1)
- CAPRIN1 (cell cycle associated protein 1)
- CECR2 (CECR2 histone acetyl-lysine reader)
- CHD3 (chromodomain helicase DNA binding protein 3)
- CHD8 (chromodomain helicase DNA binding protein 8)
- CNOT12 (CCR4-NOT transcription complex subunit 12)
- COPG1 (coat protein complex I subunit gamma 1)
- CRTAP (cartilage associated protein)
- CRYZ (crystallin zeta)
- CTSA (cathepsin A)
- DAP3 (death associated protein 3)
- DCTN1 (dynactin subunit 1)
- DHTKD1 (dehydrogenase E1 and transketolase domain containing 1)
- DLX2 (distal-less homeobox 2)
- DPP3 (dipeptidyl peptidase 3)
- FIRRM (FIGNL1 interacting regulator of recombination and mitosis)
- FUS (FUS DNA/RNA binding protein)
- GANAB (glucosidase II alpha subunit)
- GOLGA5 (golgin A5)
- GPI (glucose-6-phosphate isomerase)
- GTF3C1 (general transcription factor IIIC subunit 1)
- HCFC1 (host cell factor C1)
- HK1 (hexokinase 1)
- HNRNPA1 (heterogeneous nuclear ribonucleoprotein A1)
- HNRNPA2B1 (heterogeneous nuclear ribonucleoprotein A2/B1)
- HOXA3 (homeobox A3)
- HSPA1B (heat shock protein family A (Hsp70) member 1B)
- HYOU1 (hypoxia up-regulated 1)
- IFNGR2 (interferon gamma receptor 2)
- ILF3 (interleukin enhancer binding factor 3)
- IPO5 (importin 5)
- KPNB1 (karyopherin subunit beta 1)
- LIFR (LIF receptor subunit alpha)
- MED29 (mediator complex subunit 29)
- MKI67 (marker of proliferation Ki-67)
- MPRIP (myosin phosphatase Rho interacting protein)
- MTUS1 (microtubule associated scaffold protein 1)
- MYH9 (myosin heavy chain 9)
- NDUFS5 (NADH:ubiquinone oxidoreductase subunit S5)
- NEDD4L (NEDD4 like E3 ubiquitin protein ligase)
- NTN1 (netrin 1)
- NUDT21 (nudix hydrolase 21)
- OVCH2 (ovochymase 2)
- PAF1 (PAF1 component of Paf1/RNA polymerase II complex)
- PCBP1 (poly(rC) binding protein 1)
- PNP (purine nucleoside phosphorylase)
- POLR2F (RNA polymerase II, I and III subunit F)
- PPP6R1 (protein phosphatase 6 regulatory subunit 1)
- PRKAR1A (protein kinase cAMP-dependent type I regulatory subunit alpha)
- PTP4A2 (protein tyrosine phosphatase 4A2)
- RNF20 (ring finger protein 20)
- RNPS1 (RNA binding protein with serine rich domain 1)
- RPL3 (ribosomal protein L3)
- RPS10 (ribosomal protein S10)
- RPS16 (ribosomal protein S16)
- RPS6KA3 (ribosomal protein S6 kinase A3)
- RPS6KB2 (ribosomal protein S6 kinase B2)
- RPS9 (ribosomal protein S9)
- RRP1B (ribosomal RNA processing 1B)
- RTKN (rhotekin)
- SHISA5 (shisa family member 5)
- SIGMAR1 (sigma receptor chaperone 1)
- SMU1 (SMU1 DNA replication regulator and spliceosomal factor)
- TAF1D (TATA-box binding protein associated factor, RNA polymerase I subunit D)
- TBC1D25 (TBC1 domain family member 25)
- TIMM13 (translocase of inner mitochondrial membrane 13)
- TMPO (thymopoietin)
- TNFAIP1 (TNF alpha induced protein 1)
- TTYH3 (tweety family member 3)
- UQCRC1 (ubiquinol-cytochrome c reductase core protein 1)
- UST (uronyl 2-sulfotransferase)
- VCP (valosin containing protein)
- WIZ (WIZ zinc finger)
- YBX1 (Y-box binding protein 1)
- YKT6 (YKT6 vesicular SNARE protein)
- ZNF549 (zinc finger protein 549)
- ZNF792 (zinc finger protein 792)

Weak evidence from HITS-CLIP, PMID 19536157 (2):
NFASC, IGF2R

Weak evidence from HITS-CLIP, PMID 23313552 (1):
- SLC2A1 (solute carrier family 2 member 1)

Weak evidence from HITS-CLIP, PMID 23706177 (1):
CPM

Weak evidence from HITS-CLIP, PMID 23824327 (7):
- ZNF281 (zinc finger protein 281)
- UBE2QL1 (ubiquitin conjugating enzyme E2 QL1)
- APPL1 (adaptor protein, phosphotyrosine interacting with PH domain and leucine zipper 1)
- MCM9 (minichromosome maintenance 9 homologous recombination repair factor)
- TXNDC16 (thioredoxin domain containing 16)
- UFD1 (ubiquitin recognition factor in ER associated degradation 1)
- KIF1C (kinesin family member 1C)

Weak evidence from HITS-CLIP, PMID 27418678 (2):
CYP7B1 SH3TC2

Weak evidence from PAR-CLIP, PMID 20371350 (1):
ZNF322P1

Weak evidence from PAR-CLIP, PMID 21572407 (3):
ZMAT4, SFPQ, EMB

Weak evidence from PAR-CLIP, PMID 22012620 (1):
- TOMM40L (translocase of outer mitochondrial membrane 40 like)

Weak evidence from PAR-CLIP, PMID 23446348 (3):
CDK2, CTC1, LUZP1

Weak evidence from PAR-CLIP, PMID 23592263 (2):
- XRCC6 (X-ray repair cross complementing 6)
- DDX6 (DEAD-box helicase 6)

Weak evidence from PAR-CLIP, PMID 23708386 (1):
ANKRD24

Weak evidence from PAR-CLIP, PMID 24398324 (1):
- KIF5B (kinesin family member 5B)

Weak evidence from PAR-CLIP, PMID 26701625 (4):
FOSL1, MARCKSL1, RHOG, SETDB1

Weak evidence from PAR-CLIP, PMID 27292025 (2):
RUBCNL, MTRNR2L1
